A drug group

This drug group is Gadoxetic acid.
KEGG drug group DG01187

## Members
  D08008  Gadoxetic acid (INN)
  D04288  Gadoxetate disodium (USAN); Gadoxetate sodium (JAN)  <JP/US>

## Comment
  ATC code: V08CA10
